phenyl-phosphate phosphatase/carboxylase
Rhea reaction RHEA:74015

Enzyme classification: EC 4.1.1.123, phenyl-phosphate phosphatase/carboxylase
Equation: 4-hydroxybenzoate + phosphate + H(+) = phenyl phosphate + CO2 + H2O
Left side:
- 4-hydroxybenzoate: CHEBI:17879; formula C7H5O3, charge -1; SMILES O=C([O-])c1ccc(O)cc1
- phosphate [hydrogenphosphate]: CHEBI:43474; formula HO4P, charge -2; SMILES O=P([O-])([O-])O
- H(+) [hydron]: CHEBI:15378; formula H, charge 1; SMILES [H+]
Right side:
- phenyl phosphate [phenyl phosphate(2−)]: CHEBI:193089; formula C6H5O4P, charge -2; SMILES O=P([O-])([O-])Oc1ccccc1
- CO2 [carbon dioxide]: CHEBI:16526; formula CO2, charge 0; SMILES O=C=O
- H2O [water]: CHEBI:15377; formula H2O, charge 0; SMILES O
Reaction SMILES (left to right): O=C([O-])C1=CC=C(O)C=C1.O=P([O-])([O-])O.[H+]>>O=P([O-])([O-])OC1=CC=CC=C1.O=C=O.[H]O[H]
Status: approved, chemically balanced.
Gene Ontology function: GO:0018862 phenyl-phosphate phosphatase/carboxylase activity
Cross-references: MetaCyc PHENYLPCARB-RXN; KEGG R05603

Literature: PMID:15231788
